Thyroxine (T4) in serum, Decreased leads to Hippocampal Physiology, Altered
Key event relationship 1389, AOP-Wiki
Upstream event: Thyroxine (T4) in serum, Decreased
Downstream event: Hippocampal Physiology, Altered

Taxa (evidence): rat (high), mouse (high), human (moderate)
Life stages: During brain development (high)
Sex: Male (high), Female (high)

Part of:
- Inhibition of Thyroperoxidase and Subsequent Adverse Neurodevelopmental Outcomes in Mammals (AOP 42)

Description:
Thyroid hormones are critical for normal development of the structure and function of the brain, including the hippocampus (Anderson et al., 2003; Bernal, 2007). Brain concentrations of T4 are dependent on transport of primarily T4 from serum, with subsequent conversion to T3 in the astrocytes by deiodinase and transfer to nuclear receptors within the neuron. This is followed by TH dependent gene transcription that influences hippocampal structural development and subsequent physiological function.

Weight of evidence:
The weight of evidence for this indirect relationship is moderate. A wide variety studies have been performed in several labs in which thyroid hormone reductions in serum induced by chemicals/treatments, acting at a variety of target sites to disrupt hormonal status, is coincident with altered hippocampal physiology and/or plasticity. These include inhibition of TPO, NIS, dietary insufficiencies of iodine, and upregulation of liver catabolism, NIS inhibition, or dietary manipulation of iodine. Most of the data available is from the model TPO inhibitors, PTU and MMI, and this data documents enduring hippocampal physiological impairments in adult offspring following a period of transient serum TH insufficiencies in the pre- and post-natal period. Serum hormones are reported for the neonate and the dam at the termination of exposure, and recovery of hormonal status in the adult has been demonstrated in a number of studies despite the persistence of the hippocampal deficit. A few laboratories have reported dose-dependent effects at less than maximal hormone depletion.

Biological plausibility:
The biological plausibility of this KER is rated as strong. The relationship is consistent with the known biology of how TH control development of hippocampal physiology.

Empirical evidence:
Empirical support for this indirect KER is rated as strong. Empirical data from studies that measure serum TH concentrations and then assess alterations in synaptic function in the hippocampus have come from several laboratories. This work has employed in vivo, ex vivo and in vitro preparations from developmentally exposed animals.
Most of the in vivo neurophysiological assessments have been performed in the dentate gyrus. Excitatory and inhibitory synaptic transmission were reduced by PTU in a dose-dependent fashion (Gilbert and Sui, 2006; Gilbert et al., 2007; Gilbert, 2011). Serum T4 decrements in dams and pups were positively correlated with the synaptic impairments. Serum T4 and hippocampal excitatory transmission were also reduced in pups from dams exposed to perchlorate (Gilbert et al., 2008) and iodine deficiency (Gilbert et al., 2013). However, serum T4 reductions induced by the complex PCB mixture, A1254, were associated with increases not decrements in excitatory response amplitudes (Gilbert et al., 2003).
Impaired synaptic transmission and plasticity in the form of long-term potentiation (LTP) and long-term depression (LTD) have been reported using in vitro and ex vivo preparations (Sui and Gilbert, 2003; Sui et al., 2005; 2007; Gilbert and Sui, 2006; Gilbert and Paczkowski, 2003; Gilbert, 2011; Taylor et al., 2008; Vara et al., 2002), Dong et al., 2005; Gilbert, 2003; 2004; 2011; Gilbert et al., 2016; ), .
In many studies these observations have been reported under conditions of severe hypothyroidism induced primarily by TPO-inhibitors MMI and PTU or severe iodine deficiency (Vara et al., 2002; Dong et al., 2005). In others, researchers produced graded degrees of TH insufficiency in dams and pups by administering varying doses of PTU, perchlorate, or dietary iodine deficiency, and reported dose-dependency of the observed effects. This work has provided increased confidence in the relationship between TH insufficiency and functional impairment of the hippocampus, and the specificity of the observed effects to be mediated by TH insufficiency (Gilbert and Sui, 2006; Gilbert, 2011; Gilbert et al., 2013; 2016).
As described in the KER entitled “Hippocampal anatomy, altered leads to Hippocampal Physiology, Altered”, there is dynamic reciprocal interplay between neuroanatomy and physiology, particularly evident in the developing nervous sytem, making it difficult to parse the effects of one independently of the other (Kozorovitsky et al., 2012). In the in vitro studies of Westerholz et al (2010; 2013), T3-induced increase in GABAgeric synapses is activity-dependent, in that the anatomical changes described required both spontaneous electical activity in the network in addition to thyroid hormone. The electrophysiological competence of that emerging synaptic network was similarly dependent upon the hormone stimulation in addition to the growth of the GABAergic neurons. In this manner, TH can directly influence the formation of emerging cortical networks. Although demontrated using cortical neurons, it is expected that very similar processes occur in the developing neural networks of the hippocampus.
Temporal Evidence: The temporal nature of this KER is developmental (Seed et al., 2005). It is a well-recognized fact that there are critical developmental windows for disruption of the serum THs that result in altered physiological function in the dentate gyrus (Gilbert 2011; Sanchez-Huerta et al., 2015). Rescue experiments have not been performed in developmental hypothyroid models. In in vitro studies, temporal specificity of the influence of T3 on network activity has been demonstrated (Westerholz et al., 2013).
Dose-Response Evidence: There are several reports on the dose-dependent nature of the correlation between serum THs and changes in hippocampal physiology albeit from a limited number of laboratories (Taylor et al., 2008; Gilbert et al., 2007; 2016; Gilbert 2011; Gilbert and Sui, 2006).

Uncertainties and inconsistencies:
There are no inconsistencies in this KER, but there are some remaining uncertainties. It is widely accepted that changes in serum THs during development will result in alterations in behavior controlled by the hippocampus. This has been repeatedly demonstrated in animal models and in humans. However, most studies have been performed under conditions of severe hypothyroidism induced primarily by TPO-inhibitors MMI and PTU, or severe iodine deficiency. In addition, it is also known that there is an interaction between physiological and anatomical development, where anatomy develops first, and can be ‘reshaped’ by the ongoing maturation of physiological function (e.g., Kutsarova et al., 2017).

Response-response relationship:
Insufficient data exist to date that could be used to develop a quantitative predictive model of neurophysiological in hippocampus from serum TH concentrations. The dynamic range over which neurophysiological endpoints can vary is small complicating the development of quantitative relationships between degree of TH insufficiency and magnitude of neurophysiological impairment.

Taxonomic applicability:
Most of the data to support this KER are derived from rodent studies.

References:
Anderson GW, Schoonover CM, Jones SA (2003) Control of thyroid hormone action in the developing rat brain. Thyroid 13:1039-56.
Bernal J. 2007. Thyroid hormone receptors in brain development and function. Nature clinical practice Endocrinology & metabolism. 3:249-259.
Dong J, Yin H, Liu W, Wang P, Jiang Y, Chen J. Congenital iodine deficiency and hypothyroidism impair LTP and decrease C-fos and C-jun expression in rat hippocampus. Neurotoxicol 2005; 26:417-426.
Gilbert ME. Perinatal exposure to polychlorinated biphenyls alters excitatory synaptic transmission and short-term plasticity in the hippocampus of the adult rat. Neurotoxicology. 2003 Dec;24(6):851-60.
Gilbert ME. Alterations in synaptic transmission and plasticity in area CA1 of adult hippocampus following developmental hypothyroidism. Brain Res Dev 2004 Jan 31;148(1):11-8
Gilbert ME. Impact of low-level thyroid hormone disruption induced by propylthiouracil on brain development and function. Toxicol Sci. 2011;124(2):432-445.
Gilbert ME, Hedge JM, Valentín-Blasini L, Blount BC, Kannan K, Tietge J, Zoeller RT, Crofton KM, Jarrett JM, Fisher JW. An animal model of marginal iodine deficiency during development: the thyroid axis and neurodevelopmental outcome. Toxicol Sci. 2013 Mar;132(1):177-95.
Gilbert ME, Paczkowski C. Propylthiouracil (PTU)-induced hypothyroidism in the developing rat impairs synaptic transmission and plasticity in the dentate gyrus of the adult hippocampus. Brain Res Dev Brain Res. 2003 Oct 10;145(1):19-29
Gilbert ME, Sanchez-Huerta K, Wood C. Mild Thyroid Hormone Insufficiency During Development Compromises Activity-Dependent Neuroplasticity in the Hippocampus of Adult Male Rats. Endocrinology. 2016 Feb;157(2):774-87.
Gilbert ME, Sui L. Dose-dependent reductions in spatial learning and synaptic function in the dentate gyrus of adult rats following developmental thyroid hormone insufficiency. Brain Res. 2006 Jan 19;1069(1):10-2
Gilbert ME, Sui L. Developmental exposure to perchlorate alters synaptic transmission in hippocampus of the adult rat. Environ Health Perspect. 2008 Jun;116(6):752-60.
Gilbert ME, Sui L, Walker MJ, Anderson W, Thomas S, Smoller SN, Schon JP, Phani S, Goodman JH. Thyroid hormone insufficiency during brain development reduces parvalbumin immunoreactivity and inhibitory function in the hippocampus. Endocrinology. 2007 Jan;148(1):92-102. PubMed PMID: 17008398.
Kozorovitskiy Y, Saunders A, Johnson CA, Lowell BB, Sabatini BL. Recurrent network activity drives striatal synaptogenesis. Nature. 2012 May 13;485(7400):646-50.
Sánchez-Huerta K, Pacheco-Rosado J, Gilbert ME. Adult onset-hypothyroidism: alterations in hippocampal field potentials in the dentate gyrus are largely associated with anaesthesia-induced hypothermia. J Neuroendocrinol. 2015 Jan;27(1):8-19.
Seed J, Carney EW, Corley RA, Crofton KM, DeSesso JM, Foster PM, Kavlock R, Kimmel G, Klaunig J, Meek ME, Preston RJ, Slikker W Jr, Tabacova S, Williams GM, Wiltse J, Zoeller RT, Fenner-Crisp P, Patton DE. Overview: Using mode of action and life stage information to evaluate the human relevance of animal toxicity data. Crit Rev Toxicol. 2005 35:664-72.
Sui L, Anderson WL, Gilbert ME. Impairment in short-term but enhanced long-term synaptic potentiation and ERK activation in adult hippocampal area CA1 following developmental thyroid hormone insufficiency. Toxicol Sci. 2005 May;85(1):647-56.
Sui L, Gilbert ME. Pre- and postnatal propylthiouracil-induced hypothyroidism impairs synaptic transmission and plasticity in area CA1 of the neonatal rat hippocampus. Endocrinology. 2003 Sep;144(9):4195-203.
Taylor MA, Swant J, Wagner JJ, Fisher JW, Ferguson DC. Lower thyroid compensatory reserve of rat pups after maternal hypothyroidism: correlation of thyroid, hepatic, and cerebrocortical biomarkers with hippocampal neurophysiology. Endocrinology. 2008 Jul;149(7):3521-30. doi: 10.1210/en.2008-0020. PubMed PMID: 18372327.
Vara H, Muñoz-Cuevas J, Colino A. Age-dependent alterations of long-term synaptic plasticityin thyroid-deficient rats. Hippocampus. 2003;13(7):816-25.
Westerholz S, de Lima AD, Voigt T. Thyroid hormone-dependent development of early cortical networks: temporal specificity and the contribution of trkB and mTOR pathways. Front Cell Neurosci. 2013 Aug 6;7:121.
Westerholz S, de Lima AD, Voigt T. Regulation of early spontaneous network activity and GABAergic neurons development by thyroid hormone. Neuroscience. 2010Jun 30;168(2):573-89.